JUENGER_CONSTITUTIVE-CANDIDATE-GENE_DIFF
Arabidopsis thaliana, PlantGSEA

Diff-Excel file containing constitutive candidate genes of interest identified from TAIR annotation, literature searches, or author interests. (Table S4 PubmedID:20302603)

Recent studies have documented remarkable genetic variation among Arabidopsis thaliana accessions collected from diverse habitats. Of particular interest are accessions with putatively locally adapted phenotypes - that is, accessions with attributes that are likely adaptive at their sites of origin. These genotypes may provide insight into the genetic basis of adaptive evolution as well as allow the discovery of genes of ecological importance. We studied the physiology, genome content and gene expression of two physiologically extreme accessions (Tsu-1 from Tsushima, Japan and Kas-1 from Kashmir, India). Our study was conducted under two levels of soil moisture and accompanied by physiological measurements to characterize early responses to soil drying. Genomic hybridizations identified 42,503 single feature polymorphisms (SFP) between accessions, providing an initial screen for genetic differences. Transcript profiling identified a large number (5996) of genes exhibiting constitutive differences in expression including genes involved in many biological pathways. Mild soil drying resulted in only subtle physiological responses but resulted in gene expression changes in hundreds of transcripts, including 352 genes exhibiting differential responses between accessions. Our results highlight the value of genomic studies of natural accessions as well as identify a number of candidate genes underlying physiological differences between Tsu-1 and Kas-1

Authors: Liming Lai and Xijin Ge
Collection: Literature

Genes (173):
ABA1, ABF1, ABIL1, ABIL3, ABO1, ACA2, AHP1, AHP2, AHP3, AHP4, AHP5, APRR2, APRR8, AT1G11960, AT1G33170, AT1G54260, AT2G28720, AT2G37470, AT2G44060, AT3G09480, AT3G10200, AT3G49370, AT3G63210, AT4G00750, AT4G04340,
AT4G16750, AT4G18030, AT4G40040, AT5G10390, AT5G10980, AT5G65360, AtHB23, ATMYC1, AVP1, CBF2, CBF4, CIPK15, CIPK20, CIPK21, CIPK25, CIPK5, CIPK9, CO, COR15A, COR47, CPK27, CPK30, CRK3, CRY1, CRY2,
CYP707A2, DR4, DREB1A, DREB2A, DREB2B, ELF4, ERD1, ERD15, ERD3, ERD4, ERD5, ERD7, ERF5, ERF6, ERF7, ESD4, FD, FLC, FLK, FLP, FMA, FY, GAMMA-H2AX, GI, GP ALPHA 1,
HAB2, HAC1, HAT1, HAT14, HAT3, HB-1, HB-12, HB-2, HB22, HB28, HB33, HB5, HD1, HD2B, HDA05, HDA3, HDA9, HDT4, HEN2, HIRA, HK1, HK3, HSP81-2, HTA10, HTA11,
HTA12, HTA13, HTA6, HTA7, HTA8, HTB1, HTB2, ICE1, ICK1, KAT1, KAT2, KEA1, KEA6, KIN11, KT2/3, KUP10, KUP11, KUP3, KUP6, LEA14, LOS1, LOS2, LTI78, MAF3, MYB102,
MYB12, MYB13, MYB16, MYB28, MYB3, MYB47, MYB48, MYB6, MYB7, MYB76, MYB94, NCED3, NCED4, NCED5, NIA2, OST1, PIP1;4, PIP1;5, PIP1A, PIP2;4, PIP2A, PRR3, PRR5, RAB18, RBOH F,
RD19, RD2, RD22, RR1, RR10, RR12, RR2, SNRK2.10, SNRK2.2, SNRK2.3, SNRK2.4, SNRK2.7, SOS3, TAFII15, TMAC2, TOC1, TSD2, TSF, UBQ1, UGT73B1, UGT74D1, VHA-E3, ZF2
